Hierarchy: Enzymes (part 14 of 31)
KEGG BRITE hierarchy ko01000

[2. Transferases]
    2.4.1.270 mannosylglucosyl-3-phosphoglycerate synthase
      K21369 mggA; mannosylglucosyl-3-phosphoglycerate synthase [EC:2.4.1.270]
    2.4.1.271 crocetin glucosyltransferase
      K21371 UGT75L6, UGTCs2; crocetin glucosyltransferase [EC:2.4.1.271]
    2.4.1.272 soyasapogenol B glucuronide galactosyltransferase
      K18822 UGT73P2; soyasapogenol B glucuronide galactosyltransferase [EC:2.4.1.272]
    2.4.1.273 soyasaponin III rhamnosyltransferase
      K18823 UGT91H4; soyasaponin III rhamnosyltransferase [EC:2.4.1.273]
    2.4.1.274 glucosylceramide beta-1,4-galactosyltransferase
      K07553 B4GALT6; beta-1,4-galactosyltransferase 6 [EC:2.4.1.274]
      K09905 B4GALT5; beta-1,4-galactosyltransferase 5 [EC:2.4.1.274 2.4.1.-]
    2.4.1.275 neolactotriaosylceramide beta-1,4-galactosyltransferase
      K07969 B4GALT4; beta-1,4-galactosyltransferase 4 [EC:2.4.1.90 2.4.1.275 2.4.1.-]
    2.4.1.276 zeaxanthin glucosyltransferase
      K14596 crtX; zeaxanthin glucosyltransferase [EC:2.4.1.276]
    2.4.1.277 10-deoxymethynolide desosaminyltransferase
      K16004 desVII; narbonolide/10-deoxymethynolide desosaminyltransferase [EC:2.4.1.277]
    2.4.1.278 3-alpha-mycarosylerythronolide B desosaminyl transferase
      K14368 eryCIII; 3-alpha-mycarosylerythronolide B desosaminyl transferase [EC:2.4.1.278]
    2.4.1.279 nigerose phosphorylase
      K18783 E2.4.1.279; nigerose phosphorylase [EC:2.4.1.279]
    2.4.1.280 N,N'-diacetylchitobiose phosphorylase
      K18675 chbP; N,N'-diacetylchitobiose phosphorylase [EC:2.4.1.280]
    2.4.1.281 4-O-beta-D-mannosyl-D-glucose phosphorylase
      K16212 mgp; 4-O-beta-D-mannosyl-D-glucose phosphorylase [EC:2.4.1.281]
    2.4.1.282 3-O-alpha-D-glucosyl-L-rhamnose phosphorylase
      K18784 E2.4.1.282; 3-O-alpha-D-glucosyl-L-rhamnose phosphorylase [EC:2.4.1.282]
    2.4.1.283 2-deoxystreptamine N-acetyl-D-glucosaminyltransferase
      K13550 btrM, neoD, kanF; 2-deoxystreptamine N-acetyl-D-glucosaminyltransferase / 2-deoxystreptamine glucosyltransferase [EC:2.4.1.283 2.4.1.284]
    2.4.1.284 2-deoxystreptamine glucosyltransferase
      K13550 btrM, neoD, kanF; 2-deoxystreptamine N-acetyl-D-glucosaminyltransferase / 2-deoxystreptamine glucosyltransferase [EC:2.4.1.283 2.4.1.284]
    2.4.1.285 UDP-GlcNAc:ribostamycin N-acetylglucosaminyltransferase
      K13556 neoK; UDP-N-acetyl-D-glucosamine:ribostamycin N-acetyl-D-glucosaminyltransferase [EC:2.4.1.285]
    2.4.1.286 chalcone 4'-O-glucosyltransferase
      K21372 E2.4.1.286; chalcone 4'-O-glucosyltransferase [EC:2.4.1.286]
    2.4.1.287 rhamnopyranosyl-N-acetylglucosaminyl-diphospho-decaprenol beta-1,4/1,5-galactofuranosyltransferase
      K16649 glft1; rhamnopyranosyl-N-acetylglucosaminyl-diphospho-decaprenol beta-1,3/1,4-galactofuranosyltransferase [EC:2.4.1.287]
    2.4.1.288 galactofuranosylgalactofuranosylrhamnosyl-N-acetylglucosaminyl-diphospho-decaprenol beta-1,5/1,6-galactofuranosyltransferase
      K16650 glft2; galactofuranosylgalactofuranosylrhamnosyl-N-acetylglucosaminyl-diphospho-decaprenol beta-1,5/1,6-galactofuranosyltransferase [EC:2.4.1.288]
    2.4.1.289 N-acetylglucosaminyl-diphospho-decaprenol L-rhamnosyltransferase
      K16870 wbbL; N-acetylglucosaminyl-diphospho-decaprenol L-rhamnosyltransferase [EC:2.4.1.289]
    2.4.1.290 N,N'-diacetylbacillosaminyl-diphospho-undecaprenol alpha-1,3-N-acetylgalactosaminyltransferase
      K15914 pglA; N,N'-diacetylbacillosaminyl-diphospho-undecaprenol alpha-1,3-N-acetylgalactosaminyltransferase [EC:2.4.1.290]
    2.4.1.291 N-acetylgalactosamine-N,N'-diacetylbacillosaminyl-diphospho-undecaprenol 4-alpha-N-acetylgalactosaminyltransferase
      K17248 pglJ; N-acetylgalactosamine-N,N'-diacetylbacillosaminyl-diphospho-undecaprenol 4-alpha-N-acetylgalactosaminyltransferase [EC:2.4.1.291]
    2.4.1.292 GalNAc-alpha-(1->4)-GalNAc-alpha-(1->3)-diNAcBac-PP-undecaprenol alpha-1,4-N-acetyl-D-galactosaminyltransferase
      K17249 pglH; GalNAc-alpha-(1->4)-GalNAc-alpha-(1->3)-diNAcBac-PP-undecaprenol alpha-1,4-N-acetyl-D-galactosaminyltransferase [EC:2.4.1.292]
    2.4.1.293 GalNAc5-diNAcBac-PP-undecaprenol beta-1,3-glucosyltransferase
      K17250 pglI; GalNAc5-diNAcBac-PP-undecaprenol beta-1,3-glucosyltransferase [EC:2.4.1.293]
    2.4.1.294 cyanidin 3-O-galactosyltransferase
    2.4.1.295 anthocyanin 3-O-sambubioside 5-O-glucosyltransferase
    2.4.1.296 anthocyanidin 3-O-coumaroylrutinoside 5-O-glucosyltransferase
    2.4.1.297 anthocyanidin 3-O-glucoside 2''-O-glucosyltransferase
      K12933 3GGT; anthocyanidin 3-O-glucoside 2''-O-glucosyltransferase [EC:2.4.1.297]
    2.4.1.298 anthocyanidin 3-O-glucoside 5-O-glucosyltransferase
      K12338 UGT75C1; anthocyanidin 3-O-glucoside 5-O-glucosyltransferase [EC:2.4.1.298]
    2.4.1.299 cyanidin 3-O-glucoside 5-O-glucosyltransferase (acyl-glucose)
      K17194 AA5GT; cyanidin 3-O-glucoside 5-O-glucosyltransferase (acyl-glucose) [EC:2.4.1.299]
    2.4.1.300 cyanidin 3-O-glucoside 7-O-glucosyltransferase (acyl-glucose)
      K17192 AA7GT; cyanidin 3-O-glucoside 7-O-glucosyltransferase (acyl-glucose) [EC:2.4.1.300]
    2.4.1.301 2'-deamino-2'-hydroxyneamine 1-alpha-D-kanosaminyltransferase
      K20573 kanE, kanM2; 2'-deamino-2'-hydroxyneamine 1-alpha-D-kanosaminyltransferase [EC:2.4.1.301]
    2.4.1.302 L-demethylnoviosyl transferase
      K12711 novM, cloM, couM; L-demethylnoviosyl transferase [EC:2.4.1.302]
    2.4.1.303 UDP-Gal:alpha-D-GlcNAc-diphosphoundecaprenol beta-1,3-galactosyltransferase
      K18788 wbbD; UDP-Gal:alpha-D-GlcNAc-diphosphoundecaprenol beta-1,3-galactosyltransferase [EC:2.4.1.303]
    2.4.1.304 UDP-Gal:alpha-D-GlcNAc-diphosphoundecaprenol beta-1,4-galactosyltransferase
      K21364 wfeD; UDP-Gal:alpha-D-GlcNAc-diphosphoundecaprenol beta-1,4-galactosyltransferase [EC:2.4.1.304]
    2.4.1.305 UDP-Glc:alpha-D-GlcNAc-glucosaminyl-diphosphoundecaprenol beta-1,3-glucosyltransferase
      K21363 wfaP, wfgD; UDP-Glc:alpha-D-GlcNAc-glucosaminyl-diphosphoundecaprenol beta-1,3-glucosyltransferase [EC:2.4.1.305]
    2.4.1.306 UDP-GalNAc:alpha-D-GalNAc-diphosphoundecaprenol alpha-1,3-N-acetylgalactosaminyltransferase
      K21365 wbnH, wbiN; O86/O127-antigen biosynthesis alpha-1,3-N-acetylgalactosaminyltransferase [EC:2.4.1.306]
    2.4.1.308 GDP-Fuc:beta-D-Gal-1,3-alpha-D-GalNAc-1,3-alpha-GalNAc-diphosphoundecaprenol alpha-1,2-fucosyltransferase
      K21367 wbnK, wbiQ; O86/O127-antigen biosynthesis alpha-1,2-fucosyltransferase [EC:2.4.1.308 2.4.1.-]
    2.4.1.309 UDP-Gal:alpha-L-Fuc-1,2-beta-Gal-1,3-alpha-GalNAc-1,3-alpha-GalNAc-diphosphoundecaprenol alpha-1,3-galactosyltransferase
      K21368 wbnI; O86-antigen biosynthesis alpha-1,3-galactosyltransferase [EC:2.4.1.309]
    2.4.1.310 vancomycin aglycone glucosyltransferase
      K16444 gtfB, gtfE; vancomycin aglycone glucosyltransferase [EC:2.4.1.310]
    2.4.1.311 chloroorienticin B synthase
      K16440 gtfA; chloroorienticin B synthase [EC:2.4.1.311]
    2.4.1.312 protein O-mannose beta-1,4-N-acetylglucosaminyltransferase
      K18207 POMGNT2, GTDC2; protein O-mannose beta-1,4-N-acetylglucosaminyltransferase [EC:2.4.1.312]
    2.4.1.313 protein O-mannose beta-1,3-N-acetylgalactosaminyltransferase
      K09654 B3GALNT2; beta-1,3-N-acetylgalactosaminyltransferase 2 [EC:2.4.1.313]
    2.4.1.314 ginsenoside Rd glucosyltransferase
    2.4.1.315 diglucosyl diacylglycerol synthase (1,6-linking)
      K03429 ugtP; processive 1,2-diacylglycerol beta-glucosyltransferase [EC:2.4.1.315]
      K19004 K19004; processive 1,2-diacylglycerol beta-glycosyltransferase [EC:2.4.1.315 2.4.1.-]
    2.4.1.316 tylactone mycaminosyltransferase
      K15989 tylMII; tylactone mycaminosyltransferase [EC:2.4.1.316]
    2.4.1.317 O-mycaminosyltylonolide 6-deoxyallosyltransferase
      K15993 tylN; O-mycaminosyltylonolide 6-deoxyallosyltransferase [EC:2.4.1.317]
    2.4.1.318 demethyllactenocin mycarosyltransferase
      K15994 tylCV; demethyllactenocin mycarosyltransferase [EC:2.4.1.318]
    2.4.1.319 beta-1,4-mannooligosaccharide phosphorylase
      K18785 mp2; beta-1,4-mannooligosaccharide/beta-1,4-mannosyl-N-acetylglucosamine phosphorylase [EC:2.4.1.319 2.4.1.320]
    2.4.1.320 1,4-beta-mannosyl-N-acetylglucosamine phosphorylase
      K18785 mp2; beta-1,4-mannooligosaccharide/beta-1,4-mannosyl-N-acetylglucosamine phosphorylase [EC:2.4.1.319 2.4.1.320]
    2.4.1.321 cellobionic acid phosphorylase
      K18786 E2.4.1.321; cellobionic acid phosphorylase [EC:2.4.1.321]
    2.4.1.322 devancosaminyl-vancomycin vancosaminetransferase
      K16443 gtfD; desvancosaminyl-vancomycin vancosaminetransferase [EC:2.4.1.322]
    2.4.1.323 7-deoxyloganetic acid glucosyltransferase
      K21373 UGT8, UGT709C2; 7-deoxyloganetic acid glucosyltransferase [EC:2.4.1.323]
    2.4.1.324 7-deoxyloganetin glucosyltransferase
      K21374 UGT85A23_24; 7-deoxyloganetin glucosyltransferase [EC:2.4.1.324]
    2.4.1.325 TDP-N-acetylfucosamine:lipid II N-acetylfucosaminyltransferase
      K12582 wecF, rffT; dTDP-N-acetylfucosamine:lipid II N-acetylfucosaminyltransferase [EC:2.4.1.325]
    2.4.1.326 aklavinone 7-L-rhodosaminyltransferase
      K15946 aknS; aklavinone 7-alpha-L-rhodosaminyltransferase [EC:2.4.1.326]
    2.4.1.327 aclacinomycin-T 2-deoxy-L-fucose transferase
      K15948 aknK; aclacinomycin-T 2-deoxy-L-fucose transferase [EC:2.4.1.327]
    2.4.1.328 erythronolide mycarosyltransferase
      K14367 eryBV; erythronolide mycarosyltransferase [EC:2.4.1.328]
    2.4.1.329 sucrose 6F-phosphate phosphorylase
      K21350 E2.4.1.329; sucrose 6(F)-phosphate phosphorylase [EC:2.4.1.329]
    2.4.1.330 beta-D-glucosyl crocetin beta-1,6-glucosyltransferase
      K21354 UGT94E5; beta-D-glucosyl crocetin beta-1,6-glucosyltransferase [EC:2.4.1.330]
    2.4.1.331 8-demethyltetracenomycin C L-rhamnosyltransferase
      K19566 elmGT; 8-demethyltetracenomycin C L-rhamnosyltransferase [EC:2.4.1.331]
    2.4.1.332 1,2-alpha-glucosylglycerol phosphorylase
      K21355 ggp; 1,2-alpha-glucosylglycerol phosphorylase [EC:2.4.1.332]
    2.4.1.333 1,2-beta-oligoglucan phosphorylase
      K21298 E2.4.1.333; 1,2-beta-oligoglucan phosphorylase [EC:2.4.1.333]
    2.4.1.334 1,3-alpha-oligoglucan phosphorylase
    2.4.1.335 dolichyl N-acetyl-alpha-D-glucosaminyl phosphate 3-beta-D-2,3-diacetamido-2,3-dideoxy-beta-D-glucuronosyltransferase
      K21305 aglC; dolichyl N-acetyl-alpha-D-glucosaminyl phosphate 3-beta-D-2,3-diacetamido-2,3-dideoxy-beta-D-glucuronosyltransferase [EC:2.4.1.335]
    2.4.1.336 monoglucosyldiacylglycerol synthase
      K19003 mgdA; 1,2-diacylglycerol 3-beta-glucosyltransferase [EC:2.4.1.336]
    2.4.1.337 1,2-diacylglycerol 3-alpha-glucosyltransferase
      K19002 mgs, bgsB; 1,2-diacylglycerol 3-alpha-glucosyltransferase [EC:2.4.1.337]
      K27597 K27597; 1,2-diacylglycerol 3-alpha-glucosyltransferase/glucuronosyltransferase [EC:2.4.1.337 2.4.1.-]
    2.4.1.338 validoxylamine A glucosyltransferase
      K20438 valG; validoxylamine A glucosyltransferase [EC:2.4.1.338]
    2.4.1.339 beta-1,2-mannobiose phosphorylase
      K20885 K20885; beta-1,2-mannobiose phosphorylase / 1,2-beta-oligomannan phosphorylase [EC:2.4.1.339 2.4.1.340]
    2.4.1.340 1,2-beta-oligomannan phosphorylase
      K20885 K20885; beta-1,2-mannobiose phosphorylase / 1,2-beta-oligomannan phosphorylase [EC:2.4.1.339 2.4.1.340]
    2.4.1.341 alpha-1,2-colitosyltransferase
      K20883 wbgN; O55-antigen biosynthesis alpha-1,2-colitosyltransferase [EC:2.4.1.341]
    2.4.1.342 alpha-maltose-1-phosphate synthase
      K16148 glgM; alpha-maltose-1-phosphate synthase [EC:2.4.1.342]
    2.4.1.343 UDP-Gal:alpha-D-GlcNAc-diphosphoundecaprenol alpha-1,3-galactosyltransferase
      K24654 wclR; O3-antigen biosynthesis alpha-1,3-galactosyltransferase [EC:2.4.1.343]
    2.4.1.344 type 2 galactoside alpha-(1,2)-fucosyltransferase
    2.4.1.345 phosphatidyl-myo-inositol alpha-mannosyltransferase
      K08256 pimA; phosphatidyl-myo-inositol alpha-mannosyltransferase [EC:2.4.1.345]
    2.4.1.346 phosphatidyl-myo-inositol dimannoside synthase
      K13668 pimB; phosphatidyl-myo-inositol dimannoside synthase [EC:2.4.1.346]
    2.4.1.347 alpha,alpha-trehalose-phosphate synthase (ADP-forming)
      K00697 otsA; trehalose 6-phosphate synthase [EC:2.4.1.15 2.4.1.347]
    2.4.1.348 N-acetyl-alpha-D-glucosaminyl-diphospho-ditrans,octacis-undecaprenol 3-alpha-mannosyltransferase
      K12995 wbdC, mtfC; O-antigen biosynthesis alpha-1,3-mannosyltransferase [EC:2.4.1.348 2.4.1.-]
    2.4.1.349 mannosyl-N-acetyl-alpha-D-glucosaminyl-diphospho-ditrans,octacis-undecaprenol 3-alpha-mannosyltransferase
      K12994 wbdB, mtfB; O-antigen biosynthesis alpha-1,3-mannosyltransferase [EC:2.4.1.349 2.4.1.-]
    2.4.1.350 mogroside IE synthase
      K22426 UGT74AC1; mogroside IE synthase [EC:2.4.1.350]
    2.4.1.351 rhamnogalacturonan I rhamnosyltransferase
      K23280 RRT; rhamnogalacturonan I rhamnosyltransferase [EC:2.4.1.351]
    2.4.1.352 glucosylglycerate phosphorylase
      K22597 E2.4.1.352; glucosylglycerate phosphorylase [EC:2.4.1.352]
    2.4.1.353 sordaricin 6-deoxyaltrosyltransferase
      K22707 sdnJ; sordaricin 6-deoxyaltrosyltransferase [EC:2.4.1.353]
    2.4.1.354 (R)-mandelonitrile beta-glucosyltransferase
      K22706 UGT85A19; (R)-mandelonitrile beta-glucosyltransferase [EC:2.4.1.354]
    2.4.1.355 poly(ribitol-phosphate) beta-N-acetylglucosaminyltransferase
      K22708 tarS; poly(ribitol-phosphate) beta-N-acetylglucosaminyltransferase [EC:2.4.1.355]
    2.4.1.356 glucosyl-dolichyl phosphate glucuronosyltransferase
      K22844 aglG; glucosyl-dolichyl phosphate glucuronosyltransferase [EC:2.4.1.356]
    2.4.1.357 phlorizin synthase
      K22845 PGT1; phlorizin synthase [EC:2.4.1.357]
    2.4.1.358 acylphloroglucinol glucosyltransferase
      K22950 UGT71K3; acylphloroglucinol glucosyltransferase [EC:2.4.1.358]
    2.4.1.359 glucosylglycerol phosphorylase (configuration-retaining)
      K23079 E2.4.1.359; glucosylglycerol phosphorylase (configuration-retaining) [EC:2.4.1.359]
    2.4.1.360 2-hydroxyflavanone C-glucosyltransferase
      K23154 CGT; 2-hydroxyflavanone C-glucosyltransferase [EC:2.4.1.360]
    2.4.1.361 GDP-mannose:di-myo-inositol-1,3'-phosphate beta-1,2-mannosyltransferase
      K23395 E2.4.1.361; GDP-mannose:di-myo-inositol-1,3'-phosphate beta-1,2-mannosyltransferase [EC:2.4.1.361]
    2.4.1.362 alpha-(1->3) branching sucrase
      K23396 brsB; alpha-(1->3) branching sucrase [EC:2.4.1.362]
    2.4.1.363 ginsenoside 20-O-glucosyltransferase
      K23520 UGTPg1; ginsenoside 20-O-glucosyltransferase [EC:2.4.1.363]
    2.4.1.364 protopanaxadiol-type ginsenoside 3-O-glucosyltransferase
      K23521 UGT74AE2; protopanaxadiol-type ginsenoside 3-O-glucosyltransferase [EC:2.4.1.364]
    2.4.1.365 protopanaxadiol-type ginsenoside-3-O-glucoside 2''-O-glucosyltransferase
      K23522 UGT94Q2; protopanaxadiol-type ginsenoside-3-O-glucoside 2''-O-glucosyltransferase [EC:2.4.1.365]
    2.4.1.366 ginsenoside F1 6-O-glucosyltransferase
      K23523 UGTPg101; ginsenoside F1 6-O-glucosyltransferase [EC:2.4.1.366]
    2.4.1.367 ginsenoside 6-O-glucosyltransferase
      K23524 UGTPg100; ginsenoside 6-O-glucosyltransferase [EC:2.4.1.367]
    2.4.1.368 oleanolate 3-O-glucosyltransferase
      K23525 UGT73C10_11; oleanolate 3-O-glucosyltransferase [EC:2.4.1.368]
    2.4.1.369 enterobactin C-glucosyltransferase
      K23725 iroB; enterobactin C-glucosyltransferase [EC:2.4.1.369]
    2.4.1.370 inositol phosphorylceramide mannosyltransferase
      K22721 CSG1, SUR1, CSH1; inositol phosphorylceramide mannosyltransferase catalytic subunit [EC:2.4.1.370]
    2.4.1.371 polymannosyl GlcNAc-diphospho-ditrans,octacis-undecaprenol 2,3-alpha-mannosylpolymerase
      K12993 wbdA, mtfA; O-antigen biosynthesis alpha-1,2-mannosyltransferase [EC:2.4.1.371 2.4.1.-]
      K24658 wbdA; O-antigen biosynthesis alpha-1,2-mannosyltransferase [EC:2.4.1.371 2.4.1.-]
    2.4.1.372 mutansucrase
      K23974 gtfJ; mutansucrase [EC:2.4.1.372]
    2.4.1.373 alpha-(1->2) branching sucrase
      K23981 E2.4.1.373; alpha-(1->2) branching sucrase [EC:2.4.1.373]
    2.4.1.374 beta-1,2-mannooligosaccharide synthase
      K23982 MTP1_2; beta-1,2-mannooligosaccharide synthase [EC:2.4.1.374]
    2.4.1.375 rhamnogalacturonan I galactosyltransferase
    2.4.1.376 EGF-domain serine glucosyltransferase
      K13667 POGLUT1, RUMI, KTELC1; EGF-domain serine glucosyl/xylosyltransferase [EC:2.4.1.376 2.4.2.63]
    2.4.1.377 dTDP-Rha:alpha-D-Gal-diphosphoundecaprenol alpha-1,3-rhamnosyltransferase
      K12992 rfbN, wbaN; O-antigen biosynthesis alpha-1,3-rhamnosyltransferase [EC:2.4.1.377]
    2.4.1.378 GDP-mannose:alpha-L-Rha-(1->3)-alpha-D-Gal-PP-Und alpha-1,4-mannosyltransferase
      K25195 rfbU, wbaU; O-antigen biosynthesis alpha-1,4-mannosyltransferase [EC:2.4.1.378]
    2.4.1.379 GDP-Man:alpha-D-Gal-diphosphoundecaprenol alpha-1,3-mannosyltransferase
      K25196 rfbZ, wbaZ; O-antigen biosynthesis alpha-1,3-mannosyltransferase [EC:2.4.1.379]
    2.4.1.380 GDP-Man:alpha-D-Man-(1->3)-alpha-D-Gal diphosphoundecaprenol alpha-1,2-mannosyltransferase
      K25197 rfbW, wbaW; O-antigen biosynthesis alpha-1,2-mannosyltransferase [EC:2.4.1.380]
    2.4.1.381 dTDP-Rha:alpha-D-Man-(1->3)-alpha-D-Gal diphosphoundecaprenol alpha-1,2-rhamnosyltransferase
      K25198 rfbQ, wbaQ; O-antigen biosynthesis alpha-1,2-rahmnosyltransferase [EC:2.4.1.381]
    2.4.1.382 CDP-abequose:alpha-L-Rha2OAc-(1->2)-alpha-D-Man-(1->2)-alpha-D-Man-(1->3)-alpha-D-Gal-PP-Und alpha-1,3-abequosyltransferase
      K25199 rfbR, wbaR; O-antigen biosynthesis alpha-1,3-abequosyltransferase [EC:2.4.1.382]
    2.4.1.383 GDP-Man:alpha-L-Rha-(1->3)-alpha-D-Gal-PP-Und beta-1,4-mannosyltransferase
      K25200 rfbO, wbaO; O-antigen biosynthesis beta-1,4-mannosyltransferase [EC:2.4.1.383]
    2.4.1.384 NDP-glycosyltransferase
      K25230 yjiC; NDP-glycosyltransferase [EC:2.4.1.384]
    2.4.1.385 sterol 27-beta-glucosyltransferase
    2.4.1.386 GlcNAc-beta-1,3-Gal beta-1,6-N-acetylglucosaminyltransferase (distally acting)
    2.4.1.387 isomaltosyltransferase
      K25763 ctsY; isomaltosyltransferase [EC:2.4.1.387]
    2.4.1.388 glucosylgalactose phosphorylase
      K25764 E2.4.1.388; glucosylgalactose phosphorylase [EC:2.4.1.388]
    2.4.1.389 solabiose phosphorylase
      K25919 E2.4.1.389; solabiose phosphorylase [EC:2.4.1.389]
    2.4.1.390 4,3-alpha-glucanotransferase
      K26285 gtfB; 4,3-alpha-glucanotransferase [EC:2.4.1.390]
    2.4.1.391 beta-1,2-glucosyltransferase
      K26286 E2.4.1.391; beta-1,2-glucosyltransferase [EC:2.4.1.391]
    2.4.1.392 3-O-beta-D-glucopyranosyl-beta-D-glucuronide phosphorylase
      K26287 E2.4.1.392; 3-O-beta-D-glucopyranosyl-beta-D-glucuronide phosphorylase [EC:2.4.1.392]
    2.4.1.393 MMP alpha-(1->4)-mannosyltransferase
      K26815 manT; MMP alpha-(1->4)-mannosyltransferase [EC:2.4.1.393]
    2.4.1.394 4,6-alpha-glucanotransferase (linear substrates/linear products)
      K27184 gtfC; 4,6-alpha-glucanotransferase (linear substrates/linear products) [EC:2.4.1.394]
    2.4.1.395 reuteransucrase
      K27185 gtfO, gtfA; reuteransucrase [EC:2.4.1.395]
    2.4.1.396 4,6-alpha-glucanotransferase (linear and branched substrates, branched products)
      K27186 gtfD; 4,6-alpha-glucanotransferase (linear and branched substrates, branched products) [EC:2.4.1.396]
    2.4.1.397 cyclic beta-1,2-glucan glucanotransferase
      K13688 chvB, cgs, ndvB; cyclic beta-1,2-glucan glucanotransferase [EC:2.4.1.397]
    2.4.1.398 beta-galactofuranoside beta-1,5-galactofuranosyltransferase
      K27841 GFSA, GFSB, GFSC; beta-galactofuranoside beta-1,5-galactofuranosyltransferase [EC:2.4.1.398]
    2.4.1.399 phenyllactate glucosyltransferase
      K25582 UGT1; phenyllactate glucosyltransferase [EC:2.4.1.399]
    2.4.1.400 littorine synthase
      K25583 LS; littorine synthase [EC:2.4.1.400]
    2.4.1.401 tryptophan C-mannosyltransferase
      K24553 DPY19L, DPY-19; tryptophan C-mannosyltransferase [EC:2.4.1.401]
  2.4.2 Pentosyltransferases
    2.4.2.1 purine-nucleoside phosphorylase
      K03783 punA, PNP; purine-nucleoside phosphorylase [EC:2.4.2.1]
      K03784 deoD; purine-nucleoside phosphorylase [EC:2.4.2.1]
      K05810 LACC1, yfiH; purine-nucleoside/S-methyl-5'-thioadenosine phosphorylase / adenosine deaminase [EC:2.4.2.1 2.4.2.28 3.5.4.4]
      K09913 ppnP; purine/pyrimidine-nucleoside phosphorylase [EC:2.4.2.1 2.4.2.2]
    2.4.2.2 pyrimidine-nucleoside phosphorylase
      K00756 pdp; pyrimidine-nucleoside phosphorylase [EC:2.4.2.2]
      K09913 ppnP; purine/pyrimidine-nucleoside phosphorylase [EC:2.4.2.1 2.4.2.2]
    2.4.2.3 uridine phosphorylase
      K00757 udp, UPP; uridine phosphorylase [EC:2.4.2.3]
    2.4.2.4 thymidine phosphorylase
      K00758 deoA, TYMP; thymidine phosphorylase [EC:2.4.2.4]
    2.4.2.5 nucleoside ribosyltransferase
    2.4.2.6 nucleoside deoxyribosyltransferase
      K08728 E2.4.2.6; nucleoside deoxyribosyltransferase [EC:2.4.2.6]
    2.4.2.7 adenine phosphoribosyltransferase
      K00759 APRT, apt; adenine phosphoribosyltransferase [EC:2.4.2.7]
    2.4.2.8 hypoxanthine phosphoribosyltransferase
      K00760 hprT, hpt, HPRT1; hypoxanthine phosphoribosyltransferase [EC:2.4.2.8]
      K15780 tilS-hprT; bifunctional protein TilS/HprT [EC:6.3.4.19 2.4.2.8]
      K19836 HPT1; hypoxanthine phosphoribosyltransferase [EC:2.4.2.8]
    2.4.2.9 uracil phosphoribosyltransferase
      K00761 upp, UPRT; uracil phosphoribosyltransferase [EC:2.4.2.9]
      K02825 pyrR; pyrimidine operon attenuation protein / uracil phosphoribosyltransferase [EC:2.4.2.9]
    2.4.2.10 orotate phosphoribosyltransferase
      K00762 pyrE; orotate phosphoribosyltransferase [EC:2.4.2.10]
      K13421 UMPS; uridine monophosphate synthetase [EC:2.4.2.10 4.1.1.23]
    2.4.2.12 nicotinamide phosphoribosyltransferase
      K03462 NAMPT; nicotinamide phosphoribosyltransferase [EC:2.4.2.12]
    2.4.2.14 amidophosphoribosyltransferase
      K00764 purF, PPAT; amidophosphoribosyltransferase [EC:2.4.2.14]
    2.4.2.15 guanosine phosphorylase
      K26211 K26211; guanosine phosphorylase [EC:2.4.2.15]
      K26212 K26212; guanosine phosphorylase [EC:2.4.2.15]
    2.4.2.16 urate-ribonucleoside phosphorylase
    2.4.2.17 ATP phosphoribosyltransferase
      K00765 hisG; ATP phosphoribosyltransferase [EC:2.4.2.17]
    2.4.2.18 anthranilate phosphoribosyltransferase
      K00766 trpD; anthranilate phosphoribosyltransferase [EC:2.4.2.18]
      K13497 trpGD; anthranilate synthase/phosphoribosyltransferase [EC:4.1.3.27 2.4.2.18]
    2.4.2.19 nicotinate-nucleotide diphosphorylase (carboxylating)
      K00767 nadC, QPRT; nicotinate-nucleotide pyrophosphorylase (carboxylating) [EC:2.4.2.19]
    2.4.2.20 dioxotetrahydropyrimidine phosphoribosyltransferase
    2.4.2.21 nicotinate-nucleotide---dimethylbenzimidazole phosphoribosyltransferase
      K00768 E2.4.2.21, cobU, cobT; nicotinate-nucleotide--dimethylbenzimidazole phosphoribosyltransferase [EC:2.4.2.21]
    2.4.2.22 xanthine phosphoribosyltransferase
      K00769 gpt; xanthine phosphoribosyltransferase [EC:2.4.2.22]
      K03816 xpt; xanthine phosphoribosyltransferase [EC:2.4.2.22]
    2.4.2.24 1,4-beta-D-xylan synthase
      K00770 E2.4.2.24; 1,4-beta-D-xylan synthase [EC:2.4.2.24]
    2.4.2.25 flavone apiosyltransferase
    2.4.2.26 protein xylosyltransferase
      K00771 XYLT; protein xylosyltransferase [EC:2.4.2.26]
    2.4.2.27 dTDP-dihydrostreptose---streptidine-6-phosphate dihydrostreptosyltransferase
      K04341 E2.4.2.27; dTDP-dihydrostreptose-streptidine-6-phosphate dihydrostreptosyltransferase [EC:2.4.2.27]
    2.4.2.28 S-methyl-5'-thioadenosine phosphorylase
      K00772 mtaP, MTAP; 5'-methylthioadenosine phosphorylase [EC:2.4.2.28]
      K05810 LACC1, yfiH; purine-nucleoside/S-methyl-5'-thioadenosine phosphorylase / adenosine deaminase [EC:2.4.2.1 2.4.2.28 3.5.4.4]
    2.4.2.29 tRNA-guanosine34 preQ1 transglycosylase
      K00773 tgt; queuine tRNA-ribosyltransferase [EC:2.4.2.29]
    2.4.2.30 NAD+ ADP-ribosyltransferase
      K10799 TNKS; tankyrase [EC:2.4.2.30]
      K24070 PARP1; poly [ADP-ribose] polymerase 1 [EC:2.4.2.30]
      K28005 PARP2; poly [ADP-ribose] polymerase 2 [EC:2.4.2.30]
    2.4.2.31 NAD+---protein-arginine ADP-ribosyltransferase
      K00775 ART3; ADP-ribosyltransferase 3 [EC:2.4.2.31]
      K06716 ART1, CD296; ADP-ribosyltransferase 1 [EC:2.4.2.31]
      K06717 ART4, DO, CD297; ADP-ribosyltransferase 4 [EC:2.4.2.31]
      K19977 ART5; ADP-ribosyltransferase 5 [EC:2.4.2.31]
      K19980 ART2, RT6; ADP-ribosyltransferase 2 / NAD+ glycohydrolase [EC:2.4.2.31 3.2.2.5]
      K26033 alt; Straboviridae NAD(+)--arginine ADP-ribosyltransferase [EC:2.4.2.31]
      K26034 modA; Straboviridae NAD--protein ADP-ribosyltransferase ModA [EC:2.4.2.31]
      K26035 modB; Straboviridae NAD--protein ADP-ribosyltransferase ModB [EC:2.4.2.31]
    2.4.2.32 dolichyl-phosphate D-xylosyltransferase
    2.4.2.33 dolichyl-xylosyl-phosphate---protein xylosyltransferase
    2.4.2.34 indolylacetylinositol arabinosyltransferase
    2.4.2.35 flavonol-3-O-glycoside xylosyltransferase
    2.4.2.36 NAD+---diphthamide ADP-ribosyltransferase
      K00776 tox; NAD-diphthamide ADP-ribosyltransferase [EC:2.4.2.36]
      K10928 ctxA; cholera enterotoxin subunit A [EC:2.4.2.36]
    2.4.2.37 NAD+---dinitrogen-reductase ADP-D-ribosyltransferase
      K05951 draT; NAD+---dinitrogen-reductase ADP-D-ribosyltransferase [EC:2.4.2.37]
    2.4.2.38 glycoprotein 2-beta-D-xylosyltransferase
      K03714 XYLT; glycoprotein 2-beta-D-xylosyltransferase [EC:2.4.2.38]
    2.4.2.39 xyloglucan 6-xylosyltransferase
      K08238 XXT; xyloglucan 6-xylosyltransferase [EC:2.4.2.39]
    2.4.2.40 zeatin O-beta-D-xylosyltransferase
      K13494 ZOX1; zeatin O-xylosyltransferase [EC:2.4.2.40]
    2.4.2.41 xylogalacturonan beta-1,3-xylosyltransferase
      K18789 XGD1; xylogalacturonan beta-1,3-xylosyltransferase [EC:2.4.2.41]
    2.4.2.42 UDP-D-xylose:beta-D-glucoside alpha-1,3-D-xylosyltransferase
      K13676 GXYLT; UDP-D-xylose:beta-D-glucoside alpha-1,3-D-xylosyltransferase [EC:2.4.2.42]
    2.4.2.43 lipid IVA 4-amino-4-deoxy-L-arabinosyltransferase
      K07264 arnT, pmrK; 4-amino-4-deoxy-L-arabinose transferase [EC:2.4.2.43]
    2.4.2.44 S-methyl-5'-thioinosine phosphorylase
      K19696 mtiP; 5'-methylthioinosine phosphorylase [EC:2.4.2.44]
    2.4.2.45 decaprenyl-phosphate phosphoribosyltransferase
      K14136 K14136; decaprenyl-phosphate phosphoribosyltransferase [EC:2.4.2.45]
    2.4.2.46 galactan 5-O-arabinofuranosyltransferase
      K13686 aftA; galactan 5-O-arabinofuranosyltransferase [EC:2.4.2.46]
    2.4.2.47 arabinofuranan 3-O-arabinosyltransferase
      K16647 aftC; arabinofuranan 3-O-arabinosyltransferase [EC:2.4.2.47]
    2.4.2.48 tRNA-guanine15 transglycosylase
      K18779 tgtA; 7-cyano-7-deazaguanine tRNA-ribosyltransferase [EC:2.4.2.48]
    2.4.2.49 neamine phosphoribosyltransferase
      K13554 btrL, neoM; neamine phosphoribosyltransferase [EC:2.4.2.49]
    2.4.2.50 cyanidin 3-O-galactoside 2''-O-xylosyltransferase
      K28822 UFGT6b; cyanidin 3-O-galactoside 2''-O-xylosyltransferase [EC:2.4.2.50]
    2.4.2.51 anthocyanidin 3-O-glucoside 2'''-O-xylosyltransferase
      K17193 UGT79B1; anthocyanidin 3-O-glucoside 2'''-O-xylosyltransferase [EC:2.4.2.51]
    2.4.2.52 triphosphoribosyl-dephospho-CoA synthase
      K05966 citG; triphosphoribosyl-dephospho-CoA synthase [EC:2.4.2.52]
      K13927 citXG; holo-ACP synthase / triphosphoribosyl-dephospho-CoA synthase [EC:2.7.7.61 2.4.2.52]
      K13930 mdcB; triphosphoribosyl-dephospho-CoA synthase [EC:2.4.2.52]
    2.4.2.53 undecaprenyl-phosphate 4-deoxy-4-formamido-L-arabinose transferase
      K10012 arnC, pmrF; undecaprenyl-phosphate 4-deoxy-4-formamido-L-arabinose transferase [EC:2.4.2.53]
    2.4.2.54 beta-ribofuranosylphenol 5'-phosphate synthase
      K06984 K06984; beta-ribofuranosylaminobenzene 5'-phosphate synthase [EC:2.4.2.54]
    2.4.2.55 nicotinate D-ribonucleotide:phenol phospho-D-ribosyltransferase
      K21299 arsAB; nicotinate D-ribonucleotide:phenol phospho-D-ribosyltransferase [EC:2.4.2.55]
    2.4.2.56 kaempferol 3-O-xylosyltransferase
    2.4.2.57 AMP phosphorylase
      K18931 deoA; AMP phosphorylase [EC:2.4.2.57]
    2.4.2.58 hydroxyproline O-arabinosyltransferase
      K20782 HPAT; hydroxyproline O-arabinosyltransferase [EC:2.4.2.58]
    2.4.2.59 sulfide-dependent adenosine diphosphate thiazole synthase
      K22699 thi4; sulfide-dependent adenosine diphosphate thiazole synthase [EC:2.4.2.59]
    2.4.2.60 cysteine-dependent adenosine diphosphate thiazole synthase
      K03146 THI4, THI1; cysteine-dependent adenosine diphosphate thiazole synthase [EC:2.4.2.60]
    2.4.2.61 alpha-dystroglycan beta1,4-xylosyltransferase
      K21052 TMEM5, RXYLT1; alpha-dystroglycan beta1,4-xylosyltransferase [EC:2.4.2.61]
    2.4.2.62 xylosyl alpha-1,3-xylosyltransferase
      K23800 XXYLT1; xylosyl alpha-1,3-xylosyltransferase [EC:2.4.2.62]
    2.4.2.63 EGF-domain serine xylosyltransferase
      K13667 POGLUT1, RUMI, KTELC1; EGF-domain serine glucosyl/xylosyltransferase [EC:2.4.1.376 2.4.2.63]
    2.4.2.64 tRNA-guanosine34 queuine transglycosylase
      K00777 QTRT1; queuine tRNA-ribosyltransferase catalytic subunit [EC:2.4.2.64]
  2.4.3 Sialyltransferases
    2.4.3.1 beta-galactoside alpha-(2,6)-sialyltransferase
      K00778 ST6GAL1; beta-galactoside alpha-2,6-sialyltransferase (sialyltransferase 1) [EC:2.4.3.1]
      K00779 ST6GAL2; beta-galactoside alpha-2,6-sialyltransferase (sialyltransferase 2) [EC:2.4.3.1]
    2.4.3.2 beta-D-galactosyl-(1->3)-N-acetyl-beta-D-galactosaminide alpha-2,3-sialyltransferase
      K00780 ST3GAL1; beta-galactoside alpha-2,3-sialyltransferase (sialyltransferase 4A) [EC:2.4.3.2 2.4.3.4]
      K03368 ST3GAL2; beta-galactoside alpha-2,3-sialyltransferase (sialyltransferase 4B) [EC:2.4.3.2 2.4.3.4]
      K03494 ST3GAL4; beta-galactoside alpha-2,3-sialyltransferase (sialyltransferase 4C) [EC:2.4.3.2 2.4.3.4 2.4.3.6]
    2.4.3.3 alpha-N-acetylgalactosaminide alpha-2,6-sialyltransferase
      K03479 ST6GALNAC1; alpha-N-acetylgalactosaminide alpha-2,6-sialyltransferase (sialyltransferase 7A) [EC:2.4.3.3]
      K06616 ST6GALNAC2; alpha-N-acetylgalactosaminide alpha-2,6-sialyltransferase (sialyltransferase 7B) [EC:2.4.3.3]
    2.4.3.4 beta-galactoside alpha-2,3-sialyltransferase
      K00780 ST3GAL1; beta-galactoside alpha-2,3-sialyltransferase (sialyltransferase 4A) [EC:2.4.3.2 2.4.3.4]
      K03368 ST3GAL2; beta-galactoside alpha-2,3-sialyltransferase (sialyltransferase 4B) [EC:2.4.3.2 2.4.3.4]
      K03494 ST3GAL4; beta-galactoside alpha-2,3-sialyltransferase (sialyltransferase 4C) [EC:2.4.3.2 2.4.3.4 2.4.3.6]
    2.4.3.5 galactosyldiacylglycerol alpha-2,3-sialyltransferase
    2.4.3.6 N-acetyllactosaminide alpha-2,3-sialyltransferase
      K00781 ST3GAL3; N-acetyllactosaminide alpha-2,3-sialyltransferase (sialyltransferase 6) [EC:2.4.3.6]
      K00785 lst; N-acetyllactosaminide alpha-2,3-sialyltransferase [EC:2.4.3.6]
      K03494 ST3GAL4; beta-galactoside alpha-2,3-sialyltransferase (sialyltransferase 4C) [EC:2.4.3.2 2.4.3.4 2.4.3.6]
      K03792 ST3GAL6; N-acetyllactosaminide alpha-2,3-sialyltransferase (sialyltransferase 10) [EC:2.4.3.6]
    2.4.3.7 alpha-N-acetylneuraminyl-2,3-beta-galactosyl-1,3-N-acetylgalactosaminide 6-alpha-sialyltransferase
      K03373 ST6GALNAC3; N-acetylgalactosaminide alpha-2,6-sialyltransferase (sialyltransferase 7C) [EC:2.4.3.7]
      K03374 ST6GALNAC4; N-acetylgalactosaminide alpha-2,6-sialyltransferase (sialyltransferase 7D) [EC:2.4.3.7]
    2.4.3.8 alpha-N-acetylneuraminate alpha-2,8-sialyltransferase
      K03371 ST8SIA1; alpha-N-acetylneuraminate alpha-2,8-sialyltransferase (sialyltransferase 8A) [EC:2.4.3.8]
    2.4.3.9 lactosylceramide alpha-2,3-sialyltransferase
      K03370 ST3GAL5; lactosylceramide alpha-2,3-sialyltransferase (sialyltransferase 9) [EC:2.4.3.9]
    2.4.3.10 N-acetylglucosaminide alpha-(2,6)-sialyltransferase
  2.4.99 Transferring other glycosyl groups
    2.4.99.12 lipid IVA 3-deoxy-D-manno-octulosonic acid transferase
      K02527 kdtA, waaA; 3-deoxy-D-manno-octulosonic-acid transferase [EC:2.4.99.12 2.4.99.13 2.4.99.14 2.4.99.15]
    2.4.99.13 (Kdo)-lipid IVA 3-deoxy-D-manno-octulosonic acid transferase
      K02527 kdtA, waaA; 3-deoxy-D-manno-octulosonic-acid transferase [EC:2.4.99.12 2.4.99.13 2.4.99.14 2.4.99.15]
    2.4.99.14 (Kdo)2-lipid IVA (2-8) 3-deoxy-D-manno-octulosonic acid transferase
      K02527 kdtA, waaA; 3-deoxy-D-manno-octulosonic-acid transferase [EC:2.4.99.12 2.4.99.13 2.4.99.14 2.4.99.15]
    2.4.99.15 (Kdo)3-lipid IVA (2-4) 3-deoxy-D-manno-octulosonic acid transferase
      K02527 kdtA, waaA; 3-deoxy-D-manno-octulosonic-acid transferase [EC:2.4.99.12 2.4.99.13 2.4.99.14 2.4.99.15]
    2.4.99.16 starch synthase (maltosyl-transferring)
      K16147 glgE; starch synthase (maltosyl-transferring) [EC:2.4.99.16]
    2.4.99.17 S-adenosylmethionine:tRNA ribosyltransferase-isomerase
      K07568 queA; S-adenosylmethionine:tRNA ribosyltransferase-isomerase [EC:2.4.99.17]
    2.4.99.18 dolichyl-diphosphooligosaccharide---protein glycotransferase
      K07151 STT3; dolichyl-diphosphooligosaccharide---protein glycosyltransferase [EC:2.4.99.18]
    2.4.99.19 undecaprenyl-diphosphooligosaccharide---protein glycotransferase
      K17251 pglB; undecaprenyl-diphosphooligosaccharide---protein glycotransferase [EC:2.4.99.19]
    2.4.99.20 2'-phospho-ADP-ribosyl cyclase/2'-phospho-cyclic-ADP-ribose transferase
      K01242 CD38; ADP-ribosyl cyclase 1 [EC:3.2.2.6 2.4.99.20]
      K18152 BST1, CD157; ADP-ribosyl cyclase 2 [EC:3.2.2.6 2.4.99.20]
    2.4.99.21 dolichyl-phosphooligosaccharide-protein glycotransferase
      K21306 aglB; dolichyl-phosphooligosaccharide-protein glycotransferase [EC:2.4.99.21]
    2.4.99.23 lipopolysaccharide heptosyltransferase I
      K02841 waaC, rfaC; lipopolysaccharide heptosyltransferase I [EC:2.4.99.23]
    2.4.99.24 lipopolysaccharide heptosyltransferase II
      K02843 waaF, rfaF; lipopolysaccharide heptosyltransferase II [EC:2.4.99.24]
    2.4.99.25 lipopolysaccharide heptosyltransferase III
      K02849 waaQ, rfaQ; lipopolysaccharide heptosyltransferase III [EC:2.4.99.25]
    2.4.99.26 O-antigen ligase
      K02847 waaL, rfaL; O-antigen ligase [EC:2.4.99.26]
    2.4.99.27 O-antigen polymerase Wzy
      K02853 wzyE, rffT; enterobacterial common antigen polymerase [EC:2.4.99.27]
      K13008 rfc, wbbH, wzyB; O-antigen polymerase [EC:2.4.99.27]
      K13009 wzy; O-antigen polymerase [EC:2.4.99.27]
      K26858 wzy; O-antigen polymerase [EC:2.4.99.27]
      K26859 rfc; O-antigen polymerase [EC:2.4.99.27]
    2.4.99.28 peptidoglycan glycosyltransferase
      K03588 ftsW, spoVE, rodA; peptidoglycan glycosyltransferase [EC:2.4.99.28]
      K03814 mtgA; peptidoglycan glycosyltransferase [EC:2.4.99.28]
      K04478 sgtB; monofunctional glycosyltransferase [EC:2.4.99.28]
      K05365 mrcB; penicillin-binding protein 1B [EC:2.4.99.28 3.4.16.4]
      K05366 mrcA; penicillin-binding protein 1A [EC:2.4.99.28 3.4.16.4]
      K05367 pbpC; penicillin-binding protein 1C [EC:2.4.99.28]
      K05837 rodA, mrdB; peptidoglycan glycosyltransferase [EC:2.4.99.28]
      K12551 sgtA; monofunctional glycosyltransferase [EC:2.4.99.28]
      K12555 pbp2A; penicillin-binding protein 2A [EC:2.4.99.28 3.4.16.4]
      K18770 pbpD; penicillin-binding protein 4 [EC:2.4.99.28 3.4.16.4]
      K21464 pbpG; penicillin-binding protein 2D [EC:2.4.99.28 3.4.16.4]
2.5 Transferring alkyl or aryl groups, other than methyl groups
  2.5.1 Transferring alkyl or aryl groups, other than methyl groups (only sub-subclass identified to date)
    2.5.1.1 dimethylallyltranstransferase
      K00787 FDPS; farnesyl diphosphate synthase [EC:2.5.1.1 2.5.1.10]
      K00795 ispA; farnesyl diphosphate synthase [EC:2.5.1.1 2.5.1.10]
      K00804 GGPS1; geranylgeranyl diphosphate synthase, type III [EC:2.5.1.1 2.5.1.10 2.5.1.29]
      K13787 idsA; geranylgeranyl diphosphate synthase, type I [EC:2.5.1.1 2.5.1.10 2.5.1.29]
      K13789 GGPS; geranylgeranyl diphosphate synthase, type II [EC:2.5.1.1 2.5.1.10 2.5.1.29]
      K14066 GPS; geranyl diphosphate synthase [EC:2.5.1.1]
    2.5.1.2 thiamine pyridinylase
      K10811 E2.5.1.2; thiamine pyridinylase [EC:2.5.1.2]
    2.5.1.3 thiamine phosphate synthase
      K00788 thiE; thiamine-phosphate pyrophosphorylase [EC:2.5.1.3]
      K14153 thiDE; hydroxymethylpyrimidine kinase / phosphomethylpyrimidine kinase / thiamine-phosphate diphosphorylase [EC:2.7.1.49 2.7.4.7 2.5.1.3]
      K14154 THI6; thiamine-phosphate diphosphorylase / hydroxyethylthiazole kinase [EC:2.5.1.3 2.7.1.50]
